A lipid-related gene of Macaca mulatta (LIPID MAPS Proteome Database).

Similarity: Belongs to the Nudix hydrolase family.
GO function: diphosphoinositol-polyphosphate diphosphatase activity (IEA); snoRNA binding (IEA)
Domains: NUDIX hydrolase domain; NUDIX hydrolase domain-like; NUDIX hydrolase, conserved site

The entry described above is NUDT4, nudix (nucleoside diphosphate linked moiety X)-type motif 4 (Macaca mulatta).